Protein: XRCC3 (X-ray repair cross complementing 3)
Organism: Homo sapiens
Source: PhosphoSitePlus regulatory sites
Protein type: DNA repair, damage
UniProt: O43542

Modified sites with a known effect (1):
- S225 phosphorylation: PFRCEFDsQASAPRA | domain Rad51 | function: activity, induced | process: cell cycle regulation; DNA repair, induced; signaling pathway regulation | note: XRCC3 phosphorylation is important for cellular resistance;  ATR/ATM pathway | PMID 23438602
